Olfr12 (MGI:MGI:107863)
Organism: Mus musculus
Type: Gene Ontology causal activity model

Annotated activities:
- Or9s13 acts causally upstream of or within G protein-coupled receptor signaling pathway [sequence alignment: PMID 14611657]
- Or9s13 acts causally upstream of or within sensory perception of smell [sequence alignment: PMID 14611657]
- Or9s13 has olfactory receptor activity [sequence alignment: PMID 14611657]
Other statements:
- Or9s13 (located in membrane) [sequence alignment: PMID 14611657]